Pathway figure: Dual Role of Reactive Oxygen Species and their Application in Cancer Therapy
Paper: Dual Role of Reactive Oxygen Species and their Application in Cancer Therapy. Run Huang, et al. J Cancer. 2021;12(18):5543-5561. PMC8364652, F2
Candidate Mus musculus genes, from OCR of the figure and alias matching: Cd163, Hif1a, Csf1, Ccl7

Caption: The upregulation of ROS inhibits T cells and NK cells, recruits macrophages, and induces M2 macrophage polarization. The overproduction of ROS attenuates the phosphorylation of eIF2B, thereby downregulating NKG2D/NKG2Dls and suppressing NK cell-mediated ADCC activity. Elevated ROS downregulate CD16ζ expression in NK cells, thus inhibiting the cytotoxicity of NK cells. The upregulation of ROS enhances the production of VEGF via stabilizing HIF-1α, thus interfering with T-cell differentiation. ROS trigger ERK activation of PARP-1, thereby causing the release of AIF and finally leading to T-cell death. The production of ROS also decreases CD3ζ chain expression, thereby impairing the formation of TCR, and blocking the differentiation and activation of T cells. The inhibition of T cells and NK cells favors tumor development. Increased ROS activate the PI3K/Akt signaling pathway and promote the secretion of VEGF-C, CCL7, IL-8, and CSF-1, thus resulting in macrophage recruitment. ROS also activate TNF-α/TNFR1 signaling, which results in macrophage recruitment. Macrophages in turn elevate the secretion of ROS and finally promote tumor invasion and metastasis. ROS/PI3K/Akt signaling-dependent CSF-1 production induces M2 polarization of macrophages, thus contributing to tumor cell growth. NKG2DLs, NKG2D ligands; ADCC, antibody-dependent cell-mediated cytotoxicity; AIF, apoptosis-inducing factor; CCL7, cytokines chemokine (C-C motif) ligand 7.
